L-2-aminoadipate reductase
Rhea reaction RHEA:46936

Enzyme classification: EC 1.2.1.95, L-2-aminoadipate reductase
Equation: (S)-2-amino-6-oxohexanoate + AMP + diphosphate + NADP(+) = L-2-aminoadipate + NADPH + ATP + H(+)
Left side:
- (S)-2-amino-6-oxohexanoate [L-allysine zwitterion]: CHEBI:58321; formula C6H11NO3, charge 0; SMILES [NH3+][C@@H](CCCC=O)C(=O)[O-]
- AMP [adenosine 5'-monophosphate(2−)]: CHEBI:456215; formula C10H12N5O7P, charge -2; SMILES Nc1ncnc2c1ncn2[C@@H]1O[C@H](COP(=O)([O-])[O-])[C@@H](O)[C@H]1O
- diphosphate [diphosphate(3−)]: CHEBI:33019; formula HO7P2, charge -3; SMILES O=P([O-])([O-])OP(=O)([O-])O
- NADP(+) [NADP(3−)]: CHEBI:58349; formula C21H25N7O17P3, charge -3; SMILES NC(=O)c1ccc[n+]([C@@H]2O[C@H](COP(=O)([O-])OP(=O)([O-])OC[C@H]3O[C@@H](n4cnc5c(N)ncnc54)[C@H](OP(=O)([O-])[O-])[C@@H]3O)[C@@H](O)[C@H]2O)c1
Right side:
- L-2-aminoadipate [L-2-aminoadipate(1−)]: CHEBI:58672; formula C6H10NO4, charge -1; SMILES [NH3+][C@@H](CCCC(=O)[O-])C(=O)[O-]
- NADPH [NADPH(4−)]: CHEBI:57783; formula C21H26N7O17P3, charge -4; SMILES NC(=O)C1=CN([C@@H]2O[C@H](COP(=O)([O-])OP(=O)([O-])OC[C@H]3O[C@@H](n4cnc5c(N)ncnc54)[C@H](OP(=O)([O-])[O-])[C@@H]3O)[C@@H](O)[C@H]2O)C=CC1
- ATP [ATP(4−)]: CHEBI:30616; formula C10H12N5O13P3, charge -4; SMILES Nc1ncnc2c1ncn2[C@@H]1O[C@H](COP(=O)([O-])OP(=O)([O-])OP(=O)([O-])[O-])[C@@H](O)[C@H]1O
- H(+) [hydron]: CHEBI:15378; formula H, charge 1; SMILES [H+]
Reaction SMILES (left to right): [H]C(=O)CCC[C@H]([NH3+])C(=O)[O-].NC1=NC=NC2=C1N=CN2[C@@H]1O[C@H](COP(=O)([O-])[O-])[C@@H](O)[C@H]1O.O=P([O-])([O-])OP(=O)([O-])O.NC(=O)C1=CC=C[N+]([C@@H]2O[C@H](COP(=O)([O-])OP(=O)([O-])OC[C@H]3O[C@@H](N4C=NC5=C4N=CN=C5N)[C@H](OP(=O)([O-])[O-])[C@@H]3O)[C@@H](O)[C@H]2O)=C1>>[NH3+][C@@H](CCCC(=O)[O-])C(=O)[O-].NC1=NC=NC2=C1N=CN2[C@@H]1O[C@H](COP(=O)([O-])OP(=O)([O-])OP(=O)([O-])[O-])[C@@H](O)[C@H]1O.NC(=O)C1=CN([C@@H]2O[C@H](COP(=O)([O-])OP(=O)([O-])OC[C@H]3O[C@@H](N4C=NC5=C4N=CN=C5N)[C@H](OP(=O)([O-])[O-])[C@@H]3O)[C@@H](O)[C@H]2O)C=CC1.[H+]
Status: approved, chemically balanced.
Cross-references: MetaCyc RXN-16756; KEGG R11679
Comment: Multi-step reaction: RHEA:46940 + RHEA:46944
Specific form of: a carboxylate + NADPH + ATP + H(+) = an aldehyde + AMP + diphosphate + NADP(+) (RHEA:50916)

Enzymes curated in Swiss-Prot (6 proteins, 6 organisms):
- Saccharomyces cerevisiae (strain ATCC 204508 / S288c) (Baker's yeast): LYS2, L-2-aminoadipate reductase (P07702; experimental; PMID:10320345)
- Candida albicans (Yeast): LYS2, L-2-aminoadipate reductase large subunit (Q12572; by similarity)
- Candida glabrata (strain ATCC 2001 / BCRC 20586 / JCM 3761 / NBRC 0622 / NRRL Y-65 / CBS 138) (Yeast) (Nakaseomyces glabratus): LYS2, L-2-aminoadipate reductase large subunit (Q6FMI5; by similarity)
- Eremothecium gossypii (strain ATCC 10895 / CBS 109.51 / FGSC 9923 / NRRL Y-1056) (Yeast) (Ashbya gossypii): LYS2, L-2-aminoadipate reductase large subunit (Q75BB3; by similarity)
- Penicillium chrysogenum (Penicillium notatum): lys2, L-2-aminoadipate reductase large subunit (O74298; by similarity)
- Schizosaccharomyces pombe (strain 972 / ATCC 24843) (Fission yeast): lys1, L-2-aminoadipate reductase (P40976; by similarity)

Literature: PMID:10320345
